# TyrR regulon

Organism: Shewanella frigidimarina NCIMB 400
Source: RegPrecise 3
Regulator type: Transcription factor
Regulation mode: activator
Size: 34 genes in 15 operons
Method: comparative genomics reconstruction; positions are relative to the first gene's start codon

Regulated operons:
Operon liuR-liuA-liuB-liuC-liuD-liuE-liuF-liuG
  Site: GTGGCAAGCAAAATTAACAC at -117 (score 4.7)
  liuR (Sfri_2726): Predicted transcriptional regulator LiuR of leucine degradation pathway, MerR family
  liuA (Sfri_2727): Isovaleryl-CoA dehydrogenase (EC 1.3.99.10)
  liuB (Sfri_2728): Methylcrotonyl-CoA carboxylase carboxyl transferase subunit (EC 6.4.1.4)
  liuC (Sfri_2729): Methylglutaconyl-CoA hydratase (EC 4.2.1.18)
  liuD (Sfri_2730): Methylcrotonyl-CoA carboxylase biotin-containing subunit (EC 6.4.1.4)
  liuE (Sfri_2731): Hydroxymethylglutaryl-CoA lyase (EC 4.1.3.4)
  liuF (Sfri_2732): Succinyl-CoA:3-ketoacid-coenzyme A transferase subunit A (EC 2.8.3.5)
  liuG (Sfri_2733): Succinyl-CoA:3-ketoacid-coenzyme A transferase subunit B (EC 2.8.3.5)
Operon hmgC-hmgB
  Site: TTGTAACGAATAATTTACAA at -155 (score 4.9)
  hmgC (Sfri_1331): Fumarylacetoacetase (EC 3.7.1.2)
  hmgB (Sfri_1332): Maleylacetoacetate isomerase (EC 5.2.1.2)
Operon tyrR
  Site: CTGTAAACTTCACTTGCCAC at -92 (score 4.7)
  tyrR (Sfri_1330): Transcriptional regulator of aromatic amino acid biosynthesis
Operon brnQ
  Site: GTGTATTTTTAACTTTACAA at -122 (score 4.8)
  brnQ (Sfri_0662): Branched-chain amino acid transport system carrier protein
Operon omp2
  Site: GTGTAAACCAATAGTTACAC at -297 (score 5.1)
  omp2 (Sfri_3096): putative TonB-dependent outer membrane receptor
Operon aroA
  Sites: TTGGAAAGTTAACGTAACAA at -328 (score 4.3); CTGTAATGAATTTGTTCCAC at -107 (score 4.1)
  aroA (Sfri_2125): 5-Enolpyruvylshikimate-3-phosphate synthase (EC 2.5.1.19)
Operon Sfri_3409-Sfri_3410
  Sites: AAGTAAAGCTTACTTGACAC at -99 (score 4.7); AAGTCAAGCTTAGTTGACAT at -55 (score 4.3)
  Sfri_3409: hypothetical protein
  Sfri_3410: transcriptional regulator, XRE family protein
Operon mdeA
  Site: TTGTAAAATTGTTTTTACAT at -148 (score 4.7)
  mdeA (Sfri_1369): Methionine gamma-lyase (EC 4.4.1.11)
Operon aprE
  Site: CTGCAAAAATATCTTTACAC at -333 (score 4.7)
  aprE (Sfri_2692): Alkaline serine protease
Operon ivdA-ivdB-ivdC-ivdD-ivdE-ivdF-ivdG
  Site: CTGTAAATCTTCACTGACAA at -140 (score 4.1)
  ivdA (Sfri_1338): 3-ketoacyl-CoA thiolase [isoleucine degradation] (EC 2.3.1.16)
  ivdB (Sfri_1339): Methylmalonate-semialdehyde dehydrogenase (EC 1.2.1.27)
  ivdC (Sfri_1340): Branched-chain acyl-CoA dehydrogenase (EC 1.3.99.12)
  ivdD (Sfri_1341): Enoyl-CoA hydratase [valine degradation] (EC 4.2.1.17) / Enoyl-CoA hydratase [isoleucine degradation] (EC 4.2.1.17)
  ivdE (Sfri_1342): 3-hydroxyisobutyryl-CoA hydrolase (EC 3.1.2.4)
  ivdF (Sfri_1343): 3-hydroxyisobutyrate dehydrogenase (EC 1.1.1.31)
  ivdG (Sfri_1344): 3-hydroxyacyl-CoA dehydrogenase [isoleucine degradation] (EC 1.1.1.35)
Operon ldh
  Site: GTGGCAAGCTAAATTTCCAC at -178 (score 5.2)
  ldh (Sfri_2265): Leucine dehydrogenase (EC 1.4.1.9)
Operon aceB-aceA
  Site: tgGTAAAGaaAtATTTACAg at -458 (score 4.4)
  aceB (Sfri_1101): Malate synthase (EC 2.3.3.9)
  aceA (Sfri_1102): Isocitrate lyase (EC 4.1.3.1)
Operon bkdA1-bkdA2-bkdB
  Site: TCGTAAAGCAATATATACAT at -156 (score 4.5)
  bkdA1 (Sfri_1935): Branched-chain alpha-keto acid dehydrogenase, E1 component, alpha subunit (EC 1.2.4.4)
  bkdA2 (Sfri_1936): Branched-chain alpha-keto acid dehydrogenase, E1 component, beta subunit (EC 1.2.4.4)
  bkdB (Sfri_1937): Dihydrolipoamide acyltransferase component of branched-chain alpha-keto acid dehydrogenase complex (EC 2.3.1.168)
Operon phhA-phhB
  Site: TTGTATTTATTTGTTTACGA at -121 (score 4.1)
  phhA (Sfri_1328): Phenylalanine-4-hydroxylase (EC 1.14.16.1)
  phhB (Sfri_1329): Pterin-4-alpha-carbinolamine dehydratase (EC 4.2.1.96)
Operon tyrB
  Site: TTGTTACGTTAACTTTCCAA at -130 (score 4.3)
  tyrB (Sfri_2126): Tyrosine aminotransferase (EC 2.6.1.42)

Biological process: Amino acid utilization
Effector: Tyrosine; Phenylalanine
Regulator family: TyrR
Regulator locus tag: Sfri_1330
Regulog: TyrR - Shewanellaceae
